Relations of Homo sapiens MEIS1 in Comparative Toxicogenomics Database, through Pathway Commons
Pathway Commons computed the links between genes from records about chemicals. Many just mean that two genes share a chemical or a treatment in the cited papers.

MEIS1 has its expression controlled by INS [PMID 28628672]; NOG [PMID 27188386].
MEIS1 has its state changed by AQP7 [PMID 11972053, 32406909]; AQP9 [PMID 11972053, 19341753, 32406909]; AS3MT [PMID 28537708, 32406909]; CTSL [PMID 23968587, 32406909]; GSTO1 [PMID 16930657, 32406909]; OGA; PNP [PMID 12928150, 19248796, 32406909]; SLCO1B1 [PMID 16479312, 32406909].
MEIS1 is affected by 17beta-estradiol [PMID 31614463, 32622090]; 17beta-hydroxy-5alpha-androstan-3-one [PMID 29581250]; 2,2',4,4',5,5'-hexachlorobiphenyl [PMID 23146750]; 3-isobutyl-1-methyl-7H-xanthine [PMID 28628672]; 4,4'-sulfonyldiphenol [PMID 31601247]; 9-cis-retinoic acid [PMID 17034753]; Arsenic [PMID 25304211]; BKM120 [PMID 36139627]; FR900359 [PMID 37730182]; Lactic Acid [PMID 30851411]; Licochalcone B [PMID 33647349]; S-(1,2-dichlorovinyl)-L-cysteine [PMID 33725128]; acrylamide [PMID 28959563, 32763439]; aflatoxin B1 [PMID 21641981, 27153756]; all-trans-4-oxoretinoic acid [PMID 17034753]; all-trans-4-oxoretinol [PMID 17034753]; all-trans-retinoic acid [PMID 16107473, 17034753, 20488242, 21934132, 23724009]; all-trans-retinol [PMID 17034753]; aristolochic acid A [PMID 33212167]; arsenite(3-) [PMID 32406909]; benzene [PMID 19162166]; benzo[a]pyrene [PMID 21569818, 26238291]; benzo[a]pyrene diol epoxide I [PMID 19150397, 20382639]; bisphenol A [PMID 31601247]; bisphenol F [PMID 28628672, 31601247].
MEIS1 is affected by cadmium atom [PMID 35301059]; cisplatin [PMID 27392435]; cyclosporin A [PMID 20106945, 25562108]; cytarabine [PMID 21198554]; dexamethasone [PMID 28628672]; dorsomorphin [PMID 27188386]; doxorubicin [PMID 29803840]; entinostat [PMID 26272509, 27188386]; enzyme inhibitor [PMID 23301498]; formaldehyde [PMID 20655997]; fulvestrant [PMID 31601247]; indometacin [PMID 28628672]; malathion [PMID 37047231]; methylmercury chloride [PMID 28001369]; nickel atom [PMID 24768652]; paracetamol [PMID 26690555, 33387578]; perfluorooctane-1-sulfonic acid [PMID 27153767]; potassium chromate [PMID 22714537]; quercetin [PMID 21632981]; sotorasib [PMID 36139627]; temozolomide [PMID 31758290]; thapsigargin [PMID 22378314]; titanium dioxide [PMID 34973136]; trametinib [PMID 36139627]; trichostatin A [PMID 24935251, 26272509, 27188386].
MEIS1 is affected by tunicamycin [PMID 22378314]; urethane [PMID 28818685]; valproic acid [PMID 23179753, 24383497, 25979313, 29154799].
MEIS1 is in a complex with G3BP1.